Target: SCP2
Organism: Homo sapiens
Identifier: P22307
Protein name: Sterol carrier protein 2

Regulation collected from pathway and interaction resources:
- FOXO1 (Forkhead box protein O1) activates SCP2 [SPIKE; PMID 14563822]
- FOXO3 (Forkhead box protein O3) activates SCP2 [SPIKE; PMID 17522590]
- TYSND1 (Peroxisomal leader peptide-processing protease) activates SCP2 [SIGNOR; PMID 17255948]
- Signalling regulators without a cited paper, each activates SCP2: NPR2, PPARA, RXRA, RXRB, RXRG [Wang]
- E2F4 (Transcription factor E2F4) regulates transcription of SCP2 [HTRIdb; PMID 17531812]
- FOXP3 (Forkhead box protein P3) regulates transcription of SCP2 [HTRIdb; PMID 20554955]
- PPARA (Peroxisome proliferator-activated receptor alpha) induces transcription of SCP2 [ExTRI, GEREDB, NTNU.Curated; PMID 12890579]
- Transcription factors without a cited paper, each regulates transcription of SCP2: FOXO1 [TFe, DoRothEA confidence A]; FOXO4 [HOCOMOCO, TFe, DoRothEA confidence A]
- Binding partners, no direction known: ACAA2 [HPRD, SPIKE; PMID 10856712, 16189514]; ACOX1 [HPRD, SPIKE; PMID 10856712, 16189514]; CAV1 [HPRD, Lit-BM-17, SPIKE; PMID 15182174, 16189514]

Intercellular roles and location: intracellular